Organism: Homo sapiens

Regulation collected from pathway and interaction resources:
Binding partners, no direction known: [this gene product] [HINT, HPRD; PMID 10508919]; ARL6IP1 [HPRD, SPIKE; PMID 10508919, 16189514]; ARL6IP4 [HPRD, SPIKE; PMID 10508919, 16189514]; ARL6IP5 [HPRD, SPIKE; PMID 10508919, 16189514]; BBS1 [DIP, HINT, IntAct; PMID 25402481, 20603001, 22139371]

Intercellular roles and location: intracellular

Target: ARL6
Identifier: Q9H0F7
Protein name: ADP-ribosylation factor-like protein 6